3(1)-hydroxy-L-isoleucine 4-dioxygenase
Rhea reaction RHEA:63876

Enzyme classification: EC 1.14.11.75, 3(1)-hydroxy-L-isoleucine 4-dioxygenase
Equation: 3(1)-hydroxy-L-isoleucine + 2-oxoglutarate + O2 = (4S)-3(1),4-dihydroxy-L-isoleucine + succinate + CO2
Left side:
- 3(1)-hydroxy-L-isoleucine [31-hydroxy-L-isoleucine zwitterion]: CHEBI:149627; formula C6H13NO3, charge 0; SMILES CC[C@H](CO)[C@H]([NH3+])C(=O)[O-]
- 2-oxoglutarate [2-oxoglutarate(2−)]: CHEBI:16810; formula C5H4O5, charge -2; SMILES O=C([O-])CCC(=O)C(=O)[O-]
- O2 [dioxygen]: CHEBI:15379; formula O2, charge 0; SMILES O=O
Right side:
- (4S)-3(1),4-dihydroxy-L-isoleucine [(4S)-31,4-dihydroxy-L-isoleucine zwitterion]: CHEBI:149628; formula C6H13NO4, charge 0; SMILES C[C@H](O)[C@H](CO)[C@H]([NH3+])C(=O)[O-]
- succinate [succinate(2−)]: CHEBI:30031; formula C4H4O4, charge -2; SMILES O=C([O-])CCC(=O)[O-]
- CO2 [carbon dioxide]: CHEBI:16526; formula CO2, charge 0; SMILES O=C=O
Reaction SMILES (left to right): CC[C@H](CO)[C@H]([NH3+])C(=O)[O-].O=C([O-])CCC(=O)C(=O)[O-].O=O>>C[C@H](O)[C@H](CO)[C@H]([NH3+])C(=O)[O-].O=C([O-])CCC(=O)[O-].O=C=O
Status: approved, chemically balanced.

Enzymes curated in Swiss-Prot (1 proteins, 1 organisms):
- Pantoea ananatis (strain AJ13355): hilB, 3(1)-hydroxy-L-isoleucine 4-dioxygenase (A0A0H3L116; physiological direction left-to-right; experimental; PMID:23554367)

Literature: PMID:23554367
